AKT(PKB) activation signaling ( Insulin receptor signaling (Mammal) )

Organism: Homo sapiens
Source: INOH (Pathway Commons 12) MI0034411

References, PMID: 17988211, 18466115

Steps in order:

Step 1: Phosphorylation reaction
Equation: PIP2 -> PIP3
Location: plasma membrane (intrinsic to internal side of plasmamembrane)
Catalysed by: p110 [plasma membrane (extrinsic to internal side of plasma membrane)]
Where:
  PIP2 = 1-phosphatidyl-1D-myo-inositol 4,5-bisphosphate
  PIP3 = 1-phosphatidyl-1D-myo-inositol 3,4,5-trisphosphate
  p110: any of PIK3CD, PIK3CB, PIK3CA
References, PMID: 17097148, 17988211
Leads to: step 3, step 2

Step 2: Binding
Equation: PIP3 [plasma membrane (intrinsic to internal side of plasmamembrane)] + PDK1 [cytosol] -> PIP3:PDK1 {form 1} [plasma membrane]
Where:
  PDK1: any of PDPK1
  PIP3:PDK1 {form 1} = complex of PIP3, PDK1
References, PMID: 17604717, 17097148, 17988211, 19143635
Leads to: step 4

Step 3: Binding
Equation: Akt [cytosol] + PIP3 [plasma membrane (intrinsic to internal side of plasmamembrane)] -> PIP3:Akt {form 1} [plasma membrane]
Where:
  Akt: any of AKT1, AKT3, AKT2
  PIP3:Akt {form 1} = complex of Akt, PIP3
References, PMID: 17604717, 17097148, 17988211, 19143635
Leads to: step 4

Step 4: Phosphorylation reaction
Equation: Akt -> Akt_p {phosphorylated at 308}
Location: plasma membrane (extrinsic to internal side of plasma membrane)
Catalysed by: PDK1
Where:
  Akt_p: any of AKT1, AKT3, AKT2
References, PMID: 17604717, 16516475, 17988211, 19143635
Leads to: step 6

Step 5: Binding
Equation: mTORC2 {form 1} + TSC1:TSC2 complex {form 1} -> TSC1:TSC2 complex:mTORC2
Location: cytosol
Where:
  mTORC2 {form 1} = complex of SIN1, mLST8, Rictor, mTOR
  SIN1: any of MAPKAP1
  mLST8: any of MLST8
  Rictor: any of RICTOR
  mTOR: any of MTOR
  TSC1:TSC2 complex {form 1} = complex of TSC1, TSC2
  TSC1: any of TSC1
  TSC2: any of TSC2
  TSC1:TSC2 complex:mTORC2 = complex of TSC1:TSC2 complex {form 1}, mTORC2 {form 2}
  mTORC2 {form 2} = complex of mSIN1, mTOR, Rictor, mLST8
  mSIN1: any of MAPKAP1
References, PMID: 19143635, 18466115
Leads to: step 6

Step 6: Phosphorylation reaction
Equation: Akt_p {phosphorylated at 308} -> Akt_p {phosphorylated at 473, phosphorylated at 308}
Location: plasma membrane (extrinsic to internal side of plasma membrane)
Catalysed by: mTOR [cytosol]
References, PMID: 17604717, 16516475, 19143635, 18466115

Genes (13): AKT1, AKT2, AKT3, MAPKAP1, MLST8, MTOR, PDPK1, PIK3CA, PIK3CB, PIK3CD, RICTOR, TSC1, TSC2